Organism: Paracoccus denitrificans

Member: Succinate dehydrogenase cytochrome b556 subunit, gene sdhC, UniProt Q59659
  Cofactors: heme
  Location: Cell inner membrane; Multi-pass membrane protein
  Function: Membrane-anchoring subunit of succinate dehydrogenase (SDH).
Member: Succinate dehydrogenase hydrophobic membrane anchor subunit, gene sdhD, UniProt Q59660
  Cofactors: heme
  Location: Cell inner membrane; Multi-pass membrane protein
  Function: Membrane-anchoring subunit of succinate dehydrogenase (SDH).

Sub-pathway: fumarate from succinate (bacterial route)
Step 1 of 1: Succinate dehydrogenase flavoprotein subunit, gene sdhA, UniProt Q59661, EC 1.3.5.1
  a quinone + succinate = fumarate + a quinol [RHEA:40523]
  Cofactors: FAD
  Location: Cell inner membrane; Peripheral membrane protein; Cytoplasmic side
  Evidence for the pathway: by similarity
Step 1 of 1: Succinate dehydrogenase iron-sulfur subunit, gene sdhB, UniProt Q59662, EC 1.3.5.1
  a quinone + succinate = fumarate + a quinol [RHEA:40523]
  Cofactors: [2Fe-2S] cluster, [3Fe-4S] cluster, [4Fe-4S] cluster

Pathway: tricarboxylic acid cycle (carbohydrate metabolism) in Paracoccus denitrificans.
